Causal activity model. Organism: Rattus norvegicus.

Other statements:
- Slc30a6 (located in Golgi apparatus) [direct assay: PMID 11997387]

Gene products: Slc30a6

Model: Slc30a6 (RGD:1309250)